microRNA: hsa-miR-3132
Species: Homo sapiens
Database: miRTarBase
Content: experimentally tested microRNA to target interactions; genes are those of the organism named

Weak evidence from HITS-CLIP, PMID 23313552 (2):
APP JARID2

Weak evidence from HITS-CLIP, PMID 23824327 (4):
BCL10 BBS1 NPR1 LETM2

Weak evidence from PAR-CLIP, PMID 20371350 (4):
- CSRP3 (cysteine and glycine rich protein 3)
- NUFIP2 (nuclear FMR1 interacting protein 2)
- DCAF10 (DDB1 and CUL4 associated factor 10)
- ZNF689 (zinc finger protein 689)

Weak evidence from PAR-CLIP, PMID 21572407 (3):
- PRRG4 (proline rich and Gla domain 4)
- SAR1A (secretion associated Ras related GTPase 1A)
- UBXN2A (UBX domain protein 2A)

Weak evidence from PAR-CLIP, PMID 22012620 (6):
ANKRD13C-DT, MTRNR2L10, MTRNR2L11, MTRNR2L3, MTRNR2L7, NONO

Weak evidence from PAR-CLIP, PMID 22100165 (1):
- VPS50 (VPS50 subunit of EARP/GARPII complex)

Weak evidence from PAR-CLIP, PMID 23446348 (3):
- FEM1B (fem-1 homolog B)
- MGAT4A (alpha-1,3-mannosyl-glycoprotein 4-beta-N-acetylglucosaminyltransferase A)
- ZNRF2 (zinc and ring finger 2)

Weak evidence from PAR-CLIP, PMID 23592263 (21):
AHCYL2, ARIH2, BCL3, BTF3L4, BTG2, BZW1, FAM217B, GNL1, HAAO, HRK, IFNLR1, ISCA1, LIMD2, NDUFA2, PHYKPL, PPP1R11, SET, TAOK1, TNFAIP1, TNPO2, UBE2Q1

Weak evidence from PAR-CLIP, PMID 24398324 (1):
KCTD10

Weak evidence from PAR-CLIP, PMID 26701625 (17):
- BCL2L1 (BCL2 like 1)
- NFIC (nuclear factor I C)
- PEA15 (proliferation and apoptosis adaptor protein 15)
- NUDT8 (nudix hydrolase 8)
- DAB2IP (DAB2 interacting protein)
- PTPN9 (protein tyrosine phosphatase non-receptor type 9)
- MLX (MAX dimerization protein MLX)
- TPM3 (tropomyosin 3)
- ADGRL1 (adhesion G protein-coupled receptor L1)
- NACC1 (nucleus accumbens associated 1)
- HOXA7 (homeobox A7)
- MDFI (MyoD family inhibitor)
- VPS26B (VPS26 retromer complex component B)
- PLEKHG5 (pleckstrin homology and RhoGEF domain containing G5)
- CD44 (CD44 molecule (IN blood group))
- ICOSLG (inducible T cell costimulator ligand)
- TK1 (thymidine kinase 1)

Weak evidence from PAR-CLIP, PMID 27292025 (5):
TLN1 LDLR IGSF8 MICAL2 NDUFAF3
